MNXR109646: protoanemonin lactonohydrolase

Reaction: cis-acetylacrylic acid (MNXM11009) = protoanemonin (MNXM6408) + H2O (WATER)
Mass and charge balanced.
EC numbers: 3.1.1.45 (carboxymethylenebutenolidase)

The same reaction in each source database:
- KEGG R05510 (protoanemonin lactonohydrolase): Protoanemonin + H2O <=> cis-Acetylacrylate
- ModelSEED rxn03800 (Protoanemonin lactonohydrolase; R05510): H2O + Protoanemonin = H+ + cis-Acetylacrylate
